MNXR109358: 6-chlorobenzene-1,2,4-triol:oxygen 7S,8S-oxidoreductase

Reaction: 2-chloromaleylacetic acid (MNXM34930) = 6-Chlorobenzene-1,2,4-triol (MNXM5023) + O2 (MNXM735438)
Mass and charge balanced.
EC numbers: 1.13.11

The same reaction in each source database:
- KEGG R05153 (6-chlorobenzene-1,2,4-triol:oxygen 7S,8S-oxidoreductase): 6-Chlorobenzene-1,2,4-triol + Oxygen <=> 2-Chloromaleylacetate
- MetaCyc RXN-10075: 2-chlorobenzene-1,4,6-triol + dioxygen => 2-chloromaleylacetate + 2 H+
- ModelSEED rxn03493 (6-Chlorobenzene-1,2,4-triol:oxygen 7S,8S-oxidoreductase; R05153): O2 + 6-Chlorohydroxyquinol = 2 H+ + 2-Chloromaleylacetate
